Operon: rhaBAD
Species: Escherichia coli K-12 MG1655
Database: RegulonDB 14.5
Location: 4093448-4097448, reverse strand
Promoter sequences: the transcription start is the capital letter

Genes in order:
1. rhaB (b3904): rhamnulokinase
2. rhaA (b3903): L-rhamnose isomerase
3. rhaD (b3902): rhamnulose-1-phosphate aldolase

Transcription units:
- rhaD, from promoter rhaDp (sigma54), start -113 from rhaD, sequence gattgccggatgcggcacaagtgccttatcaggcctacaggtcggcaatagttgtaggccTgataagacgcgacagcgtcg. Unrated evidence.
- rhaB, rhaA, rhaD, from promoter rhaBp (sigma70), start -24 from rhaB, sequence gcccattttcctgtcagtaacgagaaggtcgcgaattcaggcgctttttagactggtcgtAatgaaattcagcaggatcac; activated by CRP-cyclic-AMP, RhaS-L-rhamnose. Weak evidence, PMID 8396120, 7966303, 8757746, 16166533.
